EC 5.3.1.9: glucose-6-phosphate isomerase (part 1 of 2)

Other names: D-glucose-6-phosphate ketol-isomerase; hexose monophosphate isomerase; hexosephosphate isomerase; oxoisomerase; phosphoglucoisomerase; phosphoglucose isomerase; phosphohexoisomerase; phosphohexomutase; phosphohexose isomerase; phosphosaccharomutase
Class: Isomerases (EC 5.-.-.-) > Intramolecular oxidoreductases (EC 5.3.-.-) > Interconverting aldoses and ketoses (EC 5.3.1.-)
Reaction catalysed:
- alpha-D-glucose 6-phosphate = beta-D-fructose 6-phosphate
Rhea reactions: alpha-D-glucose 6-phosphate = beta-D-fructose 6-phosphate (RHEA:11816); alpha-D-fructose 6-phosphate = beta-D-fructose 6-phosphate (RHEA:85579)
Comments:
- The enzyme from yeast catalyzes the reversible conversion specifically between the alpha-D-glucose 6-phosphate and beta-D-fructofuranose 6-phosphate.
- The enzyme also catalyzes the anomerization of both D-hexose 6-phosphates.
Cofactors recorded on its proteins: Fe cation (6)
Pathways recorded on its proteins:
- Carbohydrate degradation; glycolysis; D-glyceraldehyde 3-phosphate and glycerone phosphate from D-glucose (633)
- Carbohydrate biosynthesis; gluconeogenesis (576)

Swiss-Prot proteins (640 in 616 organisms):
- Acaryochloris marina (strain MBIC 11017): pgi (B0CCT9)
- Acetivibrio thermocellus (strain ATCC 27405 / DSM 1237 / JCM 9322 / NBRC 103400 / NCIMB 10682 / NRRL B-4536 / VPI 7372) (Clostridium thermocellum): pgi (A3DBX9)
- Acholeplasma laidlawii (strain PG-8A): pgi (A9NHX0)
- Acinetobacter baumannii (strain AB0057): pgi (B7IBR9)
- Acinetobacter baumannii (strain AB307-0294): pgi (B7H2H4)
- Acinetobacter baumannii (strain ACICU): pgi (B2I056)
- Acinetobacter baumannii (strain ATCC 17978 / DSM 105126 / CIP 53.77 / LMG 1025 / NCDC KC755 / 5377): pgi (A3M0W5)
- Acinetobacter baumannii (strain AYE): pgi (B0V6J2)
- Acinetobacter baumannii (strain SDF): pgi (B0VMS2)
- Acinetobacter baylyi (strain ATCC 33305 / BD413 / ADP1): pgi (Q59088)
- Acinetobacter venetianus (strain ATCC 31012 / DSM 23050 / BCRC 14357 / CCUG 45561 / CIP 110063 / KCTC 2702 / LMG 19082 / RAG-1): pgi (Q9RMC1)
- Actinobacillus pleuropneumoniae serotype 3 (strain JL03): pgi (B0BQ77)
- Actinobacillus pleuropneumoniae serotype 5b (strain L20): pgi (A3N1E1)
- Actinobacillus pleuropneumoniae serotype 7 (strain AP76): pgi (B3GY24)
- Aeromonas hydrophila subsp. hydrophila (strain ATCC 7966 / DSM 30187 / BCRC 13018 / CCUG 14551 / JCM 1027 / KCTC 2358 / NCIMB 9240 / NCTC 8049): pgi (A0KEM2)
- Aeromonas salmonicida (strain A449): pgi (A4STE1)
- Aeropyrum pernix (strain ATCC 700893 / DSM 11879 / JCM 9820 / NBRC 100138 / K1): pgi/pmi (Q9YE01)
- Agaricus bisporus (White button mushroom): gpi1 (Q711G1)
- Agrobacterium fabrum (strain C58 / ATCC 33970) (Agrobacterium tumefaciens (strain C58)): pgi (Q8UI94)
- Albidiferax ferrireducens (strain ATCC BAA-621 / DSM 15236 / T118) (Rhodoferax ferrireducens): pgi (Q21ZD5)
- Alcanivorax borkumensis (strain ATCC 700651 / DSM 11573 / NCIMB 13689 / SK2): pgi (Q0VR14)
- Aliivibrio fischeri (strain ATCC 700601 / ES114) (Vibrio fischeri): pgi (Q5E847)
- Aliivibrio fischeri (strain MJ11) (Vibrio fischeri): pgi (B5FGI2)
- Aliivibrio salmonicida (strain LFI1238) (Vibrio salmonicida (strain LFI1238)): pgi (B6ELK8)
- Alkaliphilus metalliredigens (strain QYMF): pgi (A6TN07)
- Alteromonas mediterranea (strain DSM 17117 / CIP 110805 / LMG 28347 / Deep ecotype): pgi (B4RX41)
- Anaeromyxobacter dehalogenans (strain 2CP-C): pgi (Q2IE39)
- Anaeromyxobacter dehalogenans (strain ATCC BAA-258 / DSM 21875 / 2CP-1): pgi (B8JGW9)
- Anaeromyxobacter sp. (strain K): pgi (B4ULW4)
- Aquifex aeolicus (strain VF5): aq_750 (O66954)
- Arabidopsis halleri subsp. gemmifera (Arabis gemmifera): PGIC (Q9FXM5)
- Arabidopsis lyrata subsp. petraea (Northern rock-cress) (Cardaminopsis petraea): PGIC (Q9FXM4)
- Arabidopsis thaliana (Mouse-ear cress): PGI1 (Q8H103), PGIC (P34795)
- Aromatoleum aromaticum (strain DSM 19018 / LMG 30748 / EbN1) (Azoarcus sp. (strain EbN1)): pgi (Q5P0T4)
- Aspergillus oryzae (strain ATCC 42149 / RIB 40) (Yellow koji mold): pgiA (Q9HGZ2)
- Aster yellows witches'-broom phytoplasma (strain AYWB): pgi (Q2NJ38)
- Bacillus anthracis: pgi (Q81K75)
- Bacillus cereus (strain AH187): pgi (B7HTY6)
- Bacillus cereus (strain AH820): pgi (B7JDF6)
- Bacillus cereus (strain ATCC 10987 / NRS 248): pgi (Q72YI4)
- Bacillus cereus (strain ATCC 14579 / DSM 31 / CCUG 7414 / JCM 2152 / NBRC 15305 / NCIMB 9373 / NCTC 2599 / NRRL B-3711): pgi (Q816G0)
- Bacillus cereus (strain B4264): pgi (B7HBD4)
- Bacillus cereus (strain G9842): pgi (B7IMR7)
- Bacillus cereus (strain ZK / E33L): pgi (Q632G4)
- Bacillus cytotoxicus (strain DSM 22905 / CIP 110041 / 391-98 / NVH 391-98): pgi (A7GUA6)
- Bacillus licheniformis (strain ATCC 14580 / DSM 13 / JCM 2505 / CCUG 7422 / NBRC 12200 / NCIMB 9375 / NCTC 10341 / NRRL NRS-1264 / Gibson 46): pgi (Q65FL6)
- Bacillus mycoides (strain KBAB4) (Bacillus weihenstephanensis): pgi (A9VMW5)
- Bacillus pumilus (strain SAFR-032): pgi (A8FGU0)
- Bacillus subtilis (strain 168): pgi (P80860)
- Bacillus thuringiensis (strain Al Hakam): pgi (A0RK94)
- Bacillus thuringiensis subsp. konkukian (strain 97-27): pgi (Q6HC08)
- Bacillus velezensis (strain DSM 23117 / BGSC 10A6 / LMG 26770 / FZB42) (Bacillus amyloliquefaciens subsp. plantarum): pgi (A7Z848)
- Bacteroides fragilis (strain ATCC 25285 / DSM 2151 / CCUG 4856 / JCM 11019 / LMG 10263 / NCTC 9343 / Onslow / VPI 2553 / EN-2): pgi (Q5L9E3)
- Bacteroides fragilis (strain YCH46): pgi (Q64PM7)
- Bacteroides thetaiotaomicron (strain ATCC 29148 / DSM 2079 / JCM 5827 / CCUG 10774 / NCTC 10582 / VPI-5482 / E50): pgi (Q8A5W2)
- Bartonella bacilliformis (strain ATCC 35685 / KC583 / Herrer 020/F12,63): pgi (A1URM5)
- Bartonella henselae (strain ATCC 49882 / DSM 28221 / CCUG 30454 / Houston 1) (Rochalimaea henselae): pgi (Q8L1Z9)
- Bartonella quintana (strain Toulouse) (Rochalimaea quintana): pgi (Q6G0T9)
- Baumannia cicadellinicola subsp. Homalodisca coagulata: pgi (Q1LU73)
- Beijerinckia indica subsp. indica (strain ATCC 9039 / DSM 1715 / NCIMB 8712): pgi (B2IJT2)
- Bifidobacterium longum (strain NCC 2705): pgi (Q8G7I6)
- Blochmanniella floridana: pgi (Q7VRI4)
- Blochmanniella pennsylvanica (strain BPEN): pgi (Q491V0)
- Bordetella avium (strain 197N): pgi (Q2KYE9)
- Bordetella bronchiseptica (strain ATCC BAA-588 / NCTC 13252 / RB50) (Alcaligenes bronchisepticus): pgi (Q7WP01)
- Bordetella parapertussis (strain 12822 / ATCC BAA-587 / NCTC 13253): pgi (Q7W197)
- Bordetella pertussis (strain Tohama I / ATCC BAA-589 / NCTC 13251): pgi (Q7VUF4)
- Bordetella petrii (strain ATCC BAA-461 / DSM 12804 / CCUG 43448 / CIP 107267 / Se-1111R): pgi (A9I734)
- Borrelia garinii subsp. bavariensis (strain ATCC BAA-2496 / DSM 23469 / PBi) (Borreliella bavariensis): pgi (Q660E3)
- Borreliella afzelii (strain PKo) (Borrelia afzelii): pgi (Q0SMC6)
- Borreliella burgdorferi (strain ATCC 35210 / DSM 4680 / CIP 102532 / B31) (Borrelia burgdorferi): pgi (O51672)
- Borreliella burgdorferi (strain ZS7) (Borrelia burgdorferi): pgi (B7J0H6)
- Bos taurus (Bovine): GPI (Q3ZBD7)
- Brucella abortus (strain 2308): pgi (Q2YPF3)
- Brucella abortus (strain S19): pgi (B2S928)
- Brucella abortus biovar 1 (strain 9-941): pgi (Q57F73)
- Brucella anthropi (strain ATCC 49188 / DSM 6882 / CCUG 24695 / JCM 21032 / LMG 3331 / NBRC 15819 / NCTC 12168 / Alc 37) (Ochrobactrum anthropi): pgi (A6WVU6)
- Brucella canis (strain ATCC 23365 / NCTC 10854 / RM-666): pgi (A9M7X1)
- Brucella melitensis biotype 1 (strain ATCC 23456 / CCUG 17765 / NCTC 10094 / 16M): pgi (Q8YF86)
- Brucella melitensis biotype 2 (strain ATCC 23457): pgi (C0RH03)
- Brucella ovis (strain ATCC 25840 / 63/290 / NCTC 10512): pgi (A5VNM7)
- Brucella suis (strain ATCC 23445 / NCTC 10510): pgi (B0CJR3)
- Brucella suis biovar 1 (strain 1330): pgi (Q8G2N3)
- Buchnera aphidicola subsp. Acyrthosiphon pisum (strain 5A): pgi (B8D8D7)
- Buchnera aphidicola subsp. Acyrthosiphon pisum (strain APS) (Acyrthosiphon pisum symbiotic bacterium): pgi (P57636)
- Buchnera aphidicola subsp. Acyrthosiphon pisum (strain Tuc7): pgi (B8D894)
- Buchnera aphidicola subsp. Baizongia pistaciae (strain Bp): pgi (Q89A35)
- Buchnera aphidicola subsp. Cinara cedri (strain Cc): pgi (Q056X6)
- Buchnera aphidicola subsp. Schizaphis graminum (strain Sg): pgi (Q8K910)
- Burkholderia ambifaria (strain MC40-6): pgi (B1YRY9)
- Burkholderia cenocepacia (strain ATCC BAA-245 / DSM 16553 / LMG 16656 / NCTC 13227 / J2315 / CF5610) (Burkholderia cepacia (strain J2315)): pgi (B4EBL7)
- Burkholderia lata (strain ATCC 17760 / DSM 23089 / LMG 22485 / NCIMB 9086 / R18194 / 383): pgi (Q39FF4)
- Burkholderia mallei (strain ATCC 23344): pgi (Q62JL8)
- Burkholderia mallei (strain NCTC 10229): pgi (A2SBH6)
- Burkholderia mallei (strain NCTC 10247): pgi (A3MKI3)
- Burkholderia mallei (strain SAVP1): pgi (A1V4V8)
- Burkholderia multivorans (strain ATCC 17616 / 249): pgi (A9AJR8)
- Burkholderia orbicola (strain AU 1054): pgi (Q1BH79)
- Burkholderia orbicola (strain MC0-3): pgi (B1JTU4)
- Burkholderia pseudomallei (strain 1106a): pgi (A3NW90)
- Burkholderia pseudomallei (strain 1710b): pgi (Q3JRE2)
- Burkholderia pseudomallei (strain 668): pgi (A3NAH2)
- Burkholderia pseudomallei (strain K96243): pgi (Q63V31)
- Burkholderia thailandensis (strain ATCC 700388 / DSM 13276 / CCUG 48851 / CIP 106301 / E264): pgi (Q2SWP6)
- Calanus finmarchicus (Calanus tonsus): PGI (P46479)
- Caldanaerobacter subterraneus subsp. tengcongensis (strain DSM 15242 / JCM 11007 / NBRC 100824 / MB4) (Thermoanaerobacter tengcongensis): pgi (Q8R924)
- Caldicellulosiruptor bescii (strain ATCC BAA-1888 / DSM 6725 / KCTC 15123 / Z-1320) (Anaerocellum thermophilum): Athe_0619 (Q44407)
- Campylobacter jejuni subsp. doylei (strain ATCC BAA-1458 / RM4099 / 269.97): pgi (A7H491)
- Campylobacter jejuni subsp. jejuni serotype O:2 (strain ATCC 700819 / NCTC 11168): pgi (Q9PMD4)
- Candida albicans (strain SC5314 / ATCC MYA-2876) (Yeast): PGI1 (P83780)
- Candida glabrata (strain ATCC 2001 / BCRC 20586 / JCM 3761 / NBRC 0622 / NRRL Y-65 / CBS 138) (Yeast) (Nakaseomyces glabratus): PGI1 (Q6FRW1)
- Carboxydothermus hydrogenoformans (strain ATCC BAA-161 / DSM 6008 / Z-2901): pgi (Q3AFH3)
- Caulobacter sp. (strain K31): pgi (B0T2Y6)
- Caulobacter vibrioides (strain ATCC 19089 / CIP 103742 / CB 15) (Caulobacter crescentus): pgi (Q9ABK5)
- Caulobacter vibrioides (strain NA1000 / CB15N) (Caulobacter crescentus): pgi (B8GY92)
- Cereibacter sphaeroides (strain ATCC 17023 / DSM 158 / JCM 6121 / CCUG 31486 / LMG 2827 / NBRC 12203 / NCIMB 8253 / ATH 2.4.1.) (Rhodobacter sphaeroides): pgi (Q3J2U4)
- Cereibacter sphaeroides (strain ATCC 17025 / ATH 2.4.3) (Rhodobacter sphaeroides): pgi (A4WTF5)
- Cereibacter sphaeroides (strain ATCC 17029 / ATH 2.4.9) (Rhodobacter sphaeroides): pgi (A3PJI8)
- Cereibacter sphaeroides (strain KD131 / KCTC 12085) (Rhodobacter sphaeroides): pgi (B9KRX7)
- Chelativorans sp. (strain BNC1): pgi (Q11MA0)
- Chlamydia abortus (strain DSM 27085 / S26/3) (Chlamydophila abortus): pgi (Q5L5E1)
- Chlamydia caviae (strain ATCC VR-813 / DSM 19441 / 03DC25 / GPIC) (Chlamydophila caviae): pgi (Q822E7)
- Chlamydia felis (strain Fe/C-56) (Chlamydophila felis): pgi (Q255I6)
- Chlamydia muridarum (strain MoPn / Nigg): pgi (Q9PK16)
- Chlamydia pneumoniae (Chlamydophila pneumoniae): pgi (Q9Z6N4)
- Chlamydia trachomatis serovar A (strain ATCC VR-571B / DSM 19440 / HAR-13): pgi (Q3KLX6)
- Chlamydia trachomatis serovar D (strain ATCC VR-885 / DSM 19411 / UW-3/Cx): pgi (P0CD72)
- Chlamydia trachomatis serovar L2 (strain ATCC VR-902B / DSM 19102 / 434/Bu): pgi (B0B7U7)
- Chlamydia trachomatis serovar L2b (strain UCH-1/proctitis): pgi (B0BC12)
- Chlorobaculum tepidum (strain ATCC 49652 / DSM 12025 / NBRC 103806 / TLS) (Chlorobium tepidum): pgi (Q8KDQ7)
- Chlorobium chlorochromatii (strain CaD3): pgi (Q3ASZ0)
- Chlorobium luteolum (strain DSM 273 / BCRC 81028 / 2530) (Pelodictyon luteolum): pgi (Q3B3Q8)
- Chlorobium phaeobacteroides (strain DSM 266 / SMG 266 / 2430): pgi (A1BFF9)
- Christiangramia forsetii (strain DSM 17595 / CGMCC 1.15422 / KT0803) (Gramella forsetii): pgi (A0M665)
- Chromobacterium violaceum (strain ATCC 12472 / DSM 30191 / JCM 1249 / CCUG 213 / NBRC 12614 / NCIMB 9131 / NCTC 9757 / MK): pgi1 (Q7P1R4), pgi2 (Q7NVH4)
- Chromohalobacter israelensis (strain ATCC BAA-138 / DSM 3043 / CIP 106854 / NCIMB 13768 / 1H11) (Chromohalobacter salexigens): pgi1 (Q1QZ19), pgi2 (Q1QUG5)
- Citrifermentans bemidjiense (strain ATCC BAA-1014 / DSM 16622 / JCM 12645 / Bem) (Geobacter bemidjiensis): pgi (B5EBB8)
- Citrobacter koseri (strain ATCC BAA-895 / CDC 4225-83 / SGSC4696): pgi (A8ANA6)
- Clarkia arcuata (Glandular clarkia) (Oenothera arcuata): PGIC1 (P54234)
- Clarkia concinna (Red ribbons) (Eucharidium concinnum): PGIC1 (P54235), PGIC2 (P54241)
- Clarkia franciscana: PGIC1 (P54236)
- Clarkia lewisii (Farewell-to-spring) (Clarkia bottae): PGIC1-A (P34796), PGIC2-A (P29333), PGIC2-B (P34797)
- Clarkia mildrediae: PGIC1 (P54237)
- Clarkia rostrata: PGIC1 (P54238)
- Clarkia williamsonii: PGIC1 (P54239)
- Clarkia xantiana (Gunsight clarkia): PGIC1 (P54240), PGIC2 (P54242)
- Clostridioides difficile (strain 630) (Peptoclostridium difficile): pgi (Q180C9)
- Clostridium acetobutylicum (strain ATCC 824 / DSM 792 / JCM 1419 / IAM 19013 / LMG 5710 / NBRC 13948 / NRRL B-527 / VKM B-1787 / 2291 / W): pgi (Q97FP8)
- Clostridium beijerinckii (strain ATCC 51743 / NCIMB 8052) (Clostridium acetobutylicum): pgi (A6LQ99)
- Clostridium botulinum (strain ATCC 19397 / Type A): pgi (A7FYM5)
- Clostridium botulinum (strain Alaska E43 / Type E3): pgi (B2UZ17)
- Clostridium botulinum (strain Eklund 17B / Type B): pgi (B2TIZ1)
- Clostridium botulinum (strain Hall / ATCC 3502 / NCTC 13319 / Type A): pgi (A5I705)
- Clostridium botulinum (strain Langeland / NCTC 10281 / Type F): pgi (A7GIL4)
- Clostridium botulinum (strain Loch Maree / Type A3): pgi (B1L1I1)
- Clostridium botulinum (strain Okra / Type B1): pgi (B1ING9)
- Clostridium novyi (strain NT): pgi (A0Q2R0)
- Clostridium perfringens (strain 13 / Type A): pgi (Q8XI54)
- Clostridium perfringens (strain ATCC 13124 / DSM 756 / JCM 1290 / NCIMB 6125 / NCTC 8237 / Type A): pgi (Q0TN51)
- Clostridium perfringens (strain SM101 / Type A): pgi (Q0SQS9)
- Clostridium tetani (strain Massachusetts / E88): pgi (Q891H2)
- Colwellia psychrerythraea (strain 34H / ATCC BAA-681) (Vibrio psychroerythus): pgi1 (Q487J6), pgi2 (Q483D3)
- Corynebacterium diphtheriae (strain ATCC 700971 / NCTC 13129 / Biotype gravis): pgi (Q6NIE5)
- Corynebacterium efficiens (strain DSM 44549 / YS-314 / AJ 12310 / JCM 11189 / NBRC 100395): pgi (Q8FR39)
- Corynebacterium glutamicum (strain ATCC 13032 / DSM 20300 / JCM 1318 / BCRC 11384 / CCUG 27702 / LMG 3730 / NBRC 12168 / NCIMB 10025 / NRRL B-2784 / 534): pgi (Q8NS31)
- Corynebacterium glutamicum (strain R): pgi (A4QCJ4)
- Corynebacterium jeikeium (strain K411): pgi (Q4JX51)
- Corynebacterium kroppenstedtii (strain DSM 44385 / JCM 11950 / CIP 105744 / CCUG 35717): pgi (C4LHE0)
- Coxiella burnetii (strain CbuG_Q212) (Coxiella burnetii (strain Q212)): pgi (B6J0K9)
- Coxiella burnetii (strain CbuK_Q154) (Coxiella burnetii (strain Q154)): pgi (B6J6S3)
- Coxiella burnetii (strain Dugway 5J108-111): pgi (A9KFK2)
- Coxiella burnetii (strain RSA 331 / Henzerling II): pgi (A9ND66)
- Coxiella burnetii (strain RSA 493 / Nine Mile phase I): pgi (Q83D91)
- Cricetulus griseus (Chinese hamster) (Cricetulus barabensis griseus): GPI (P50309)
- Cronobacter sakazakii (strain ATCC BAA-894) (Enterobacter sakazakii): pgi (A7MPC2)
- Cupriavidus metallidurans (strain ATCC 43123 / DSM 2839 / NBRC 102507 / CH34) (Ralstonia metallidurans): pgi (Q1LM68)
- Cupriavidus pinatubonensis (strain JMP 134 / LMG 1197) (Cupriavidus necator (strain JMP 134)): pgi1 (Q472C7), pgi2 (Q471B8)
- Cupriavidus taiwanensis (strain DSM 17343 / BCRC 17206 / CCUG 44338 / CIP 107171 / LMG 19424 / R1) (Ralstonia taiwanensis (strain LMG 19424)): pgi (B3R508)
- Cutibacterium acnes (strain DSM 16379 / KPA171202) (Propionibacterium acnes): pgi (Q6A5X5)
- Cyanothece sp. (strain PCC 7425 / ATCC 29141): pgi (B8HVV6)
- Dechloromonas aromatica (strain RCB): pgi (Q47IJ3)
- Deinococcus deserti (strain DSM 17065 / CIP 109153 / LMG 22923 / VCD115): pgi (C1CWW2)
- Deinococcus geothermalis (strain DSM 11300 / CIP 105573 / AG-3a): pgi (Q1IYT4)
- Deinococcus radiodurans (strain ATCC 13939 / DSM 20539 / JCM 16871 / CCUG 27074 / LMG 4051 / NBRC 15346 / NCIMB 9279 / VKM B-1422 / R1): pgi (Q9RTL8)
- Desulfatibacillum aliphaticivorans: pgi (B8FK51)
- Desulfitobacterium hafniense (strain DSM 10664 / DCB-2): pgi (B8G1G1)
- Desulfitobacterium hafniense (strain Y51): pgi (Q24VW9)
- Desulforapulum autotrophicum (strain ATCC 43914 / DSM 3382 / VKM B-1955 / HRM2) (Desulfobacterium autotrophicum): pgi (C0QL01)
- Desulfosudis oleivorans (strain DSM 6200 / JCM 39069 / Hxd3) (Desulfococcus oleovorans): pgi (A8ZSB6)
- Desulfotalea psychrophila (strain LSv54 / DSM 12343): pgi (Q6AQ48)
- Dictyostelium discoideum (Social amoeba): gpi (Q5V9E9)
- Drosophila melanogaster (Fruit fly): Pgi (P52029)
- Drosophila simulans (Fruit fly): Pgi (P52030)
- Drosophila yakuba (Fruit fly): Pgi (P52031)
- Ectopseudomonas mendocina (strain ymp) (Pseudomonas mendocina): pgi (A4XYC6)
- Edwardsiella ictaluri (strain 93-146): pgi (C5B6Z1)
- Encephalitozoon cuniculi (strain GB-M1) (Microsporidian parasite): ECU05_0650 (Q8SRY1)
- Endomicrobium trichonymphae: pgi (B1H069)
- Enterobacter sp. (strain 638): pgi (A4W5E0)
- Enterococcus faecalis (strain ATCC 700802 / V583): pgi (Q835G1)
- Eremothecium gossypii (strain ATCC 10895 / CBS 109.51 / FGSC 9923 / NRRL Y-1056) (Yeast) (Ashbya gossypii): PGI1 (Q758L0)
- Erwinia tasmaniensis (strain DSM 17950 / CFBP 7177 / CIP 109463 / NCPPB 4357 / Et1/99): pgi (B2VKB1)
- Erythrobacter litoralis (strain HTCC2594): pgi (Q2NB79)
- Escherichia coli (strain 55989 / EAEC): pgi (B7LAX0)
- Escherichia coli (strain ATCC 8739 / DSM 1576 / NBRC 3972 / NCIMB 8545 / WDCM 00012 / Crooks): pgi (B1IUM7)
- Escherichia coli (strain K12 / DH10B): pgi (B1XC24)
- Escherichia coli (strain K12 / MC4100 / BW2952): pgi (C5A0W2)
- Escherichia coli (strain K12): pgi (P0A6T1)
- Escherichia coli (strain SE11): pgi (B6I5N7)
- Escherichia coli (strain SMS-3-5 / SECEC): pgi (B1LPI9)
- Escherichia coli (strain UTI89 / UPEC): pgi (Q1R3R3)
- Escherichia coli O127:H6 (strain E2348/69 / EPEC): pgi (B7UPI6)
- Escherichia coli O139:H28 (strain E24377A / ETEC): pgi (A7ZUP3)
- Escherichia coli O157:H7: pgi (P0A6T2)
- Escherichia coli O157:H7 (strain EC4115 / EHEC): pgi (B5Z0C4)
- Escherichia coli O17:K52:H18 (strain UMN026 / ExPEC): pgi (B7NFW8)
- Escherichia coli O1:K1 / APEC: pgi (A1AIK3)
- Escherichia coli O45:K1 (strain S88 / ExPEC): pgi (B7MJ15)
- Escherichia coli O6:H1 (strain CFT073 / ATCC 700928 / UPEC): pgi (Q8FB44)
- Escherichia coli O6:K15:H31 (strain 536 / UPEC): pgi (Q0TA36)
- Escherichia coli O7:K1 (strain IAI39 / ExPEC): pgi (B7NRZ0)
- Escherichia coli O8 (strain IAI1): pgi (B7M7T4)
- Escherichia coli O81 (strain ED1a): pgi (B7MRF7)
- Escherichia coli O9:H4 (strain HS): pgi (A8A7C4)
- Escherichia fergusonii (strain ATCC 35469 / DSM 13698 / CCUG 18766 / IAM 14443 / JCM 21226 / LMG 7866 / NBRC 102419 / NCTC 12128 / CDC 0568-73): pgi (B7LKZ8)
- Exiguobacterium artemiae (strain DSM 17290 / CCUG 55495 / CIP 109462 / JCM 13490 / 255-15) (Exiguobacterium sibiricum): pgi (B1YKI7)
- Francisella philomiragia subsp. philomiragia (strain ATCC 25017 / CCUG 19701 / FSC 153 / O#319-036): pgi (B0TYL4)
- Francisella tularensis subsp. holarctica (strain FTNF002-00 / FTA): pgi (A7NDI3)
- Francisella tularensis subsp. holarctica (strain LVS): pgi (Q2A2C5)
- Francisella tularensis subsp. holarctica (strain OSU18): pgi (Q0BKZ2)
- Francisella tularensis subsp. mediasiatica (strain FSC147): pgi (B2SDF7)
- Francisella tularensis subsp. novicida (strain ATCC 15482 / CCUG 33449 / U112): pgi (A0Q5P0)
- Francisella tularensis subsp. tularensis (strain FSC 198): pgi (Q14GS7)
- Francisella tularensis subsp. tularensis (strain SCHU S4 / Schu 4): pgi (Q5NFC4)
- Francisella tularensis subsp. tularensis (strain WY96-3418): pgi (A4IZ54)
- Frankia casuarinae (strain DSM 45818 / CECT 9043 / HFP020203 / CcI3): pgi (Q2JH03)
- Fusobacterium nucleatum subsp. nucleatum (strain ATCC 25586 / DSM 15643 / BCRC 10681 / CIP 101130 / JCM 8532 / KCTC 2640 / LMG 13131 / VPI 4355): pgi (Q8RHH5)
- Geobacillus kaustophilus (strain HTA426): pgi (Q5KVS7)
- Geobacillus stearothermophilus (Bacillus stearothermophilus): pgi1 (P13375), pgi2 (P13376)
- Geobacillus thermodenitrificans (strain NG80-2): pgi (A4ISB8)
- Geobacter metallireducens (strain ATCC 53774 / DSM 7210 / GS-15): pgi (Q39SU1)
- Geobacter sp. (strain M21): pgi (C6E5H7)
- Geobacter sulfurreducens (strain ATCC 51573 / DSM 12127 / PCA): pgi (Q74DK5)
- Geotalea daltonii (strain DSM 22248 / JCM 15807 / FRC-32) (Geobacter daltonii): pgi (B9M5A2)
- Geotalea uraniireducens (strain Rf4) (Geobacter uraniireducens): pgi (A5G7Y7)
- Gillisella ampelina (strain ATCC BAA-846 / DSM 112012 / S4) (Agrobacterium vitis): pgi (B9JQW4)
- Glaesserella parasuis serovar 5 (strain SH0165) (Haemophilus parasuis): pgi (B8F632)
- Gloeobacter violaceus (strain ATCC 29082 / PCC 7421): pgi (Q7NJY9)
- Gloeothece citriformis (strain PCC 7424) (Cyanothece sp. (strain PCC 7424)): pgi (B7KJ74)
- Haemophilus ducreyi (strain 35000HP / ATCC 700724): pgi (Q7VNR9)
- Haemophilus influenzae (strain 86-028NP): pgi (Q4QL07)
- Haemophilus influenzae (strain ATCC 51907 / DSM 11121 / KW20 / Rd): pgi (P44312)
- Haemophilus influenzae (strain PittEE): pgi (A5UCG6)
- Haemophilus influenzae (strain PittGG): pgi (A5UED2)
- Hahella chejuensis (strain KCTC 2396): pgi (Q2S8W1)
- Halalkalibacterium halodurans (strain ATCC BAA-125 / DSM 18197 / FERM 7344 / JCM 9153 / C-125) (Bacillus halodurans): pgi (Q9K7L8)
- Haloarcula marismortui (strain ATCC 43049 / DSM 3752 / JCM 8966 / VKM B-1809) (Halobacterium marismortui): pgi (Q5UXU0)
- Halobacterium salinarum (strain ATCC 700922 / JCM 11081 / NRC-1) (Halobacterium halobium): pgi (Q9HNQ6)
- Haloquadratum walsbyi (strain DSM 16790 / HBSQ001): pgi (Q18FQ4)
- Hamiltonella defensa subsp. Acyrthosiphon pisum (strain 5AT): pgi (C4K8I7)
- Helicobacter acinonychis (strain Sheeba): pgi (Q17W92)
- Helicobacter pylori (strain ATCC 700392 / 26695) (Campylobacter pylori): pgi (O25781)
- Helicobacter pylori (strain DSM 105292 / G27): pgi (B5Z8G1)
- Helicobacter pylori (strain HPAG1): pgi (Q1CSA0)
- Helicobacter pylori (strain J99 / ATCC 700824) (Campylobacter pylori J99): pgi (Q9ZK49)
- Helicobacter pylori (strain P12): pgi (B6JN06)
- Helicobacter pylori (strain Shi470): pgi (B2UUS4)
- Heliobacterium modesticaldum (strain ATCC 51547 / Ice1): pgi (B0TGL6)
- Histophilus somni (strain 129Pt) (Haemophilus somnus): pgi (Q0I3C7)
- Histophilus somni (strain 2336) (Haemophilus somnus): pgi (B0UUD4)
- Homo sapiens (Human): GPI (P06744)
- Hydrogenovibrio crunogenus (strain DSM 25203 / XCL-2) (Thiomicrospira crunogena): pgi (Q31I19)
- Idiomarina loihiensis (strain ATCC BAA-735 / DSM 15497 / L2-TR): pgi (Q5QWW0)
- Jannaschia sp. (strain CCS1): pgi (Q28QX4)
- Klebsiella oxytoca: pgi (P77877)
- Klebsiella pneumoniae subsp. pneumoniae (strain ATCC 700721 / MGH 78578): pgi (A6TGT4)
- Klebsiella variicola (strain 342) (Klebsiella pneumoniae): pgi (B5XY03)
- Kluyveromyces lactis (strain ATCC 8585 / CBS 2359 / DSM 70799 / NBRC 1267 / NRRL Y-1140 / WM37) (Yeast) (Candida sphaerica): RAG2 (P12341)
- Lachnoclostridium phytofermentans (strain ATCC 700394 / DSM 18823 / ISDg) (Clostridium phytofermentans): pgi (A9KHD9)
- Lacticaseibacillus casei (strain BL23) (Lactobacillus casei): pgi (B3WDC0)
- Lacticaseibacillus paracasei (strain ATCC 334 / BCRC 17002 / CCUG 31169 / CIP 107868 / KCTC 3260 / NRRL B-441) (Lactobacillus paracasei): pgi (Q03A55)
- Lactiplantibacillus plantarum (strain ATCC BAA-793 / NCIMB 8826 / WCFS1) (Lactobacillus plantarum): pgi (Q88UI4)
- Lactobacillus acidophilus (strain ATCC 700396 / NCK56 / N2 / NCFM): pgi (Q5FL04)
- Lactobacillus delbrueckii subsp. bulgaricus (strain ATCC 11842 / DSM 20081 / BCRC 10696 / JCM 1002 / NBRC 13953 / NCIMB 11778 / NCTC 12712 / WDCM 00102 / Lb 14): pgi (Q1GAY0)
- Lactobacillus gasseri (strain ATCC 33323 / DSM 20243 / BCRC 14619 / CIP 102991 / JCM 1131 / KCTC 3163 / NCIMB 11718 / NCTC 13722 / AM63): pgi (Q042K0)
- Lactobacillus helveticus (strain DPC 4571): pgi (A8YUI5)
- Lactobacillus johnsonii (strain CNCM I-12250 / La1 / NCC 533): pgi (Q74K31)
- Lactococcus lactis subsp. cremoris (strain MG1363): pgi (A2RNW8)
- Lactococcus lactis subsp. cremoris (strain SK11): pgi (Q02VW5)
- Lactococcus lactis subsp. lactis (strain IL1403) (Streptococcus lactis): pgi (P81181)
- Laribacter hongkongensis (strain HLHK9): pgi (C1DAI5)
- Latilactobacillus sakei subsp. sakei (strain 23K) (Lactobacillus sakei subsp. sakei): pgi (Q38WF1)
- Legionella pneumophila: pgi (Q9RDY2)
- Legionella pneumophila (strain Lens): pgi (Q5WYE0)
- Legionella pneumophila (strain Paris): pgi (Q5X6Y8)
- Legionella pneumophila subsp. pneumophila (strain Philadelphia 1 / ATCC 33152 / DSM 7513): pgi (Q5ZXH2)
- Leishmania mexicana: PGI (P42861)
- Leptospira biflexa serovar Patoc (strain Patoc 1 / ATCC 23582 / Paris): pgi (B0SJQ8)
- Leptospira biflexa serovar Patoc (strain Patoc 1 / Ames): pgi (B0S9I4)
- Leptospira borgpetersenii serovar Hardjo-bovis (strain JB197): pgi (Q04UY8)
- Leptospira borgpetersenii serovar Hardjo-bovis (strain L550): pgi (Q04YI9)
- Leptospira interrogans serogroup Icterohaemorrhagiae serovar Lai (strain 56601): pgi (Q8EZG6)
